MNXR130350: reaction in the MetaNetX namespace

Reaction: Kanamycin A phosphate + ADP = ATP + kanamycin A
Not balanced or not checked.
EC numbers: 2.7.1

The same reaction in each source database:
- SABIO-RK 11252: ATP + Kanamycin A = ADP + Kanamycin A phosphate
